MNXR97424: Dihydoorotic acid dehydrogenase NAD

Reaction: NADH + H(+) + orotate = (S)-dihydroorotate + NAD(+)
Mass and charge balanced.
EC numbers: 1.3.1.14 (dihydroorotate dehydrogenase (NAD(+))); 1.3.3.2 (Transferred entry: 1.14.19.20)

The same reaction in each source database:
- BiGG DHORD6 (Dihydoorotic acid dehydrogenase NAD): H+ + Nicotinamide adenine dinucleotide - reduced + Orotate C5H3N2O4 = (S)-Dihydroorotate + Nicotinamide adenine dinucleotide
- BiGG DHORD_NAD (Dihydoorotic acid dehydrogenase): Nicotinamide adenine dinucleotide - reduced + Orotate C5H3N2O4 = (S)-Dihydroorotate + Nicotinamide adenine dinucleotide
- KEGG R01869 ((S)-dihydroorotate:NAD+ oxidoreductase): (S)-Dihydroorotate + NAD+ <=> Orotate + H+ + NADH
- MetaCyc OROTATE-REDUCTASE-NADH-RXN: (S)-dihydroorotate + NAD+ => H+ + orotate + NADH
- Rhea 13513: (S)-dihydroorotate + NAD(+) = orotate + NADH + H(+)
- SABIO-RK 486: NAD+ + L-Dihydroorotate = NADH + H+ + Orotate
- ModelSEED rxn01361 ((S)-dihydroorotate:NAD+ oxidoreductase; (S)-Dihydroorotate:NAD+ oxidoreductase; DHOD (ambiguous); DHODase (ambiguous); DHOdehase (ambiguous); R01869; dihydroorotate dehydrogenase (NAD+); dihydroorotate dehydrogenase B; dihydroorotate oxidase, pyrD (gene name); orotate reductase (NADH); orotate reductase (NADH2)): NAD + S-Dihydroorotate = NADH + H+ + Orotate
- VMH DHORD6: Nicotinamide adenine dinucleotide + (S)-dihydroorotate => h + Nicotinamide adenine dinucleotide - reduced + Orotate
- VMH DHORDnad: Nicotinamide adenine dinucleotide + (S)-dihydroorotate => h + Nicotinamide adenine dinucleotide - reduced + Orotate
